methylisocitrate lyase (EC 4.1.3.30): catalytic mechanism

Involved in the catabolism of short chain fatty acids (SCFA) via the 2-methylcitrate cycle I (propionate degradation route). Catalyses the thermodynamically favored C-C bond cleavage of (2R,3S)-2-methylisocitrate to yield pyruvate and succinate via an alpha-carboxy-carbanion intermediate.
Reference protein: 2-methylisocitrate lyase, prpB (P77541) of Escherichia coli (strain K12)
Reaction: (2S,3R)-3-hydroxybutane-1,2,3-tricarboxylate (CHEBI:57429) => succinate(2-) (CHEBI:30031) + pyruvate (CHEBI:15361)

Mechanism proposal 1 (rating 3 of 3): Asp58 deprotonates water which depotonates the alcohol group of the (2S,3R)-3-hydroxybutane-1,2,3-tricarboxylate substrate. This initiates an elimination that produces the pyruvate poduct and an intermediate. Then the oxyanion of the intermediate initiates a double bond rearrangement that results in the deprotonatation of Cys123 and formation of the final product.
Step 1. Asp58 deprotonates water which depotonates the alcohol group of the (2S,3R)-3-hydroxybutane-1,2,3-tricarboxylate substrate. This initiates an elimination that produces the pyruvate poduct and an intermediate.
Step 2. The oxyanion of the intermediate initiates a double bond rearrangement that results in the deprotonatation of Cys123. The position of the observed succinate product suggests that upon cleavage of the C2-C3 bond the aci-carboxylate intermediate must move away from the pyruvate bringing the hydrogen accepting carbon atom within range of the thiol group [PMID:15723538].
Step 3. Cys123 deprotonates water and water deprotonates Asp58 to regenerate the active site.
Chemical components: intermediate terminated, overall reactant used, inferred reaction step, overall product formed, native state of enzyme regenerated, proton relay, assisted keto-enol tautomerisation, bimolecular elimination, intermediate formation, proton transfer
References: Crystal Structures of 2-Methylisocitrate Lyase in Complex with Product and with Isocitrate Inhibitor Provide Insight into Lyase Substrate Specificity, Catalysis and Evolution†,‡ (PMID:15723538); Residues C123 and D58 of the 2-methylisocitrate lyase (PrpB) enzyme of Salmonella enterica are essential for catalysis. (PMID:12897003)

Mechanism proposal 2 (rating 2 of 3): Glu115 deprotonates water which depotonates the alcohol group of the (2S,3R)-3-hydroxybutane-1,2,3-tricarboxylate substrate. This initiates an elimination that produces the pyruvate poduct and an intermediate. Then the oxyanion of the intermediate initiates a double bond rearrangement that results in the deprotonatation of Cys123 and formation of the final product.
Step 1. Glu115 deprotonates water which depotonates the alcohol group of the (2S,3R)-3-hydroxybutane-1,2,3-tricarboxylate substrate. This initiates an elimination that produces the pyruvate poduct and an intermediate.
Step 2. The oxyanion of the intermediate initiates a double bond rearrangement that results in the deprotonatation of Cys123. The position of the observed succinate product suggests that upon cleavage of the C2-C3 bond the aci-carboxylate intermediate must move away from the pyruvate bringing the hydrogen accepting carbon atom within range of the thiol group [PMID:15723538].
Step 3. Cys123 deprotonates water and water deprotonates Asp58 to regenerate the active site.
Chemical components: intermediate terminated, overall reactant used, inferred reaction step, overall product formed, native state of enzyme regenerated, proton relay, assisted keto-enol tautomerisation, bimolecular elimination, intermediate formation, proton transfer
References: Crystal Structures of 2-Methylisocitrate Lyase in Complex with Product and with Isocitrate Inhibitor Provide Insight into Lyase Substrate Specificity, Catalysis and Evolution†,‡ (PMID:15723538)

Mechanism proposal 3 (rating 1 of 3): Arg158 guanidium group serves as the initial base, thereby offsetting the negative charge that forms at C(3) as the cleavage step proceed. The resulting intermediate initiates an elimination that produces the pyruvate poduct and an intermediate. Then the oxyanion of the intermediate initiates a double bond rearrangement that results in the deprotonatation of Cys123 and formation of the final product.
Step 1. Arg158 depotonates the alcohol group of the (2S,3R)-3-hydroxybutane-1,2,3-tricarboxylate substrate. This initiates an elimination that produces the pyruvate poduct and an intermediate.
Step 2. The oxyanion of the intermediate initiates a double bond rearrangement that results in the deprotonatation of Cys123. The position of the observed succinate product suggests that upon cleavage of the C2-C3 bond the aci-carboxylate intermediate must move away from the pyruvate bringing the hydrogen accepting carbon atom within range of the thiol group [PMID:15723538].
Step 3. Inferred step in which Cys123 deprotonates water and water deprotonates Arg158 to regenerate the active site.
Chemical components: intermediate terminated, overall reactant used, inferred reaction step, overall product formed, native state of enzyme regenerated, proton relay, assisted keto-enol tautomerisation, bimolecular elimination, intermediate formation, proton transfer
References: Crystal Structures of 2-Methylisocitrate Lyase in Complex with Product and with Isocitrate Inhibitor Provide Insight into Lyase Substrate Specificity, Catalysis and Evolution†,‡ (PMID:15723538)

Mechanism proposal 4 (rating 1 of 3): This alternative has the Tyr43 hydroxyl group serving as the general acid/base. In the X-ray structures, Tyr43 hydroxyl forms a hydrogen bond with His113 Nε atom. The Nδ atom of His113 is hydrogen bonded to an internal water molecule, which in turn forms hydrogen bonds with Glu115 carboxylate group. The network of interactions provides a second route for shuttling a proton from C(2)OH to Glu115, this time via Tyr43 hydroxyl. The resulting intermediate initiates an elimination that produces the pyruvate poduct and an intermediate. Then the oxyanion of the intermediate initiates a double bond rearrangement that results in the deprotonatation of Cys123 and formation of the final product.
Step 1. Tyr43 initiates a proton relay chain involving His113, Glu115 and the magnesium bound water, which depotonates the alcohol group of the (2S,3R)-3-hydroxybutane-1,2,3-tricarboxylate substrate. This initiates an elimination that produces the pyruvate poduct and an intermediate.
Step 2. The oxyanion of the intermediate initiates a double bond rearrangement that results in the deprotonatation of Cys123. The position of the observed succinate product suggests that upon cleavage of the C2-C3 bond the aci-carboxylate intermediate must move away from the pyruvate bringing the hydrogen accepting carbon atom within range of the thiol group [PMID:15723538].
Step 3. Cys123 deprotonates water and water deprotonates Tyr43 via the proton relay chain to regenerate the active site.
Chemical components: intermediate terminated, overall reactant used, inferred reaction step, overall product formed, native state of enzyme regenerated, proton relay, assisted keto-enol tautomerisation, bimolecular elimination, intermediate formation, proton transfer
References: Crystal Structures of 2-Methylisocitrate Lyase in Complex with Product and with Isocitrate Inhibitor Provide Insight into Lyase Substrate Specificity, Catalysis and Evolution†,‡ (PMID:15723538)

Catalytic residues:
- Glu115 (Glu115 in PDB 1mum chain A, CATH 3.20.20.60): proton acceptor, proton donor, proton relay
- Tyr43 (Tyr43 in PDB 1mum chain A, CATH 3.20.20.60): proton acceptor, proton donor
- His113 (His113 in PDB 1mum chain A, CATH 3.20.20.60): proton acceptor, proton donor, proton relay
- Arg158 (Arg158 in PDB 1mum chain A, CATH 3.20.20.60): electrostatic stabiliser, hydrogen bond donor, proton acceptor, proton donor
- Glu188 (Glu188 in PDB 1mum chain A, CATH 3.20.20.60): electrostatic stabiliser, hydrogen bond acceptor, hydrogen bond donor
- Cys123 (Cys123 in PDB 1mum chain A, CATH 3.20.20.60): hydrogen bond acceptor, hydrogen bond donor, proton acceptor, proton donor
- Asp58 (Asp58 in PDB 1mum chain A, CATH 3.20.20.60): hydrogen bond acceptor, hydrogen bond donor, proton acceptor, proton donor
- Asn210 (Asn210 in PDB 1mum chain A, CATH 3.20.20.60): electrostatic stabiliser, hydrogen bond donor
- Asp85 (Asp85 in PDB 1mum chain A, CATH 3.20.20.60): metal ligand
- Asp87 (Asp87 in PDB 1mum chain A, CATH 3.20.20.60): metal ligand
